# ZRSR2/U2AF2
Type: complex
Organism: Homo sapiens
Identifier: SIGNOR-C81
Members: U2AF2, ZRSR2

Targets:
ZRSR2/U2AF2 (complex) up-regulates Spliceosomal_snRNP_assembly (phenotype) (indirect). PMID 11739736